dechlorane plus
Mus musculus, Comparative Toxicogenomics Database, MeSH C526360

Dechlorane plus results in increased expression of mRNA:
- Arhgef26, Banp, Cfp, Cyba, Elovl6, Gbp9, Hspb8, P4ha1, Pdia6, Rgs5, Rpn1, Slc3a1, Slc44a3, Tent5a, Tlr7, Tpd52 (PMID 22913625)

Dechlorane plus results in decreased expression of mRNA:
- Celf2, Hamp, Spin2d (PMID 22913625)
